Weinstein_2000_AE1 (CellML model, repository ModelEngineering/ExplorerSB)

Publication: PMID 10894785

This is the CellML description of the Weinstein 2000 quantitative model of AE1 (Cl/HCO3 exchanger)
renal ion transport kidney medullary collecting duct

Component concentrations
  values: HCO3_int = 165 mM, HCO3_ext = 0 mM, Cl_int = 0 mM, Cl_ext = 0 mM
  d(HCO3_int)/dtime = 0
  d(HCO3_ext)/dtime = 1
  d(Cl_int)/dtime = 0
  d(Cl_ext)/dtime = 0